Targeting Autophagy, Apoptosis, and SIRT1/Nrf2 Axis with Topiramate Underlies Its Neuroprotective Effect against Cadmium-Evoked Cognitive Deficits in Rats
Targeting Autophagy, Apoptosis, and SIRT1/Nrf2 Axis with Topiramate Underlies Its Neuroprotective Effect against Cadmium-Evoked Cognitive Deficits in Rats. Hany H. Arab, et al. Pharmaceuticals (Basel). 2023 Sep;16(9):1214. PMC10535870, F9

The mechanisms by which topiramate protected against cadmium-induced cognitive deficits. Herein, topiramate ameliorated cadmium-evoked memory and learning deficits by dampening hippocampal neurotoxic signals, including Aβ42 and p-tau and counteracting the neurtranmitter aberrations. These events were mediated by (A) activation of the hippocampal SIRT1/Nrf2/HO-1 cascade and attenuation of neuronal pro-oxidative events. (B) AMPK/mTOR pathway stimulation with an enhancement of the autophagy response. (C) Dampening of hippocampal apoptotic cell death. In the figure, solid arrows represent activation, whereas blunt arrows represent inhibition.

Automatic matches of the figure's words to Homo sapiens gene names (unchecked): MTOR, BAX, BCL2
